Relations of Homo sapiens HSP90AB5P in Comparative Toxicogenomics Database, through Pathway Commons

HSP90AB5P is affected by 17beta-estradiol [PMID 22574217]; Resveratrol [PMID 23557933].